Regulatory Role of Retinoic Acid in Male Pregnancy of the Seahorse
Regulatory Role of Retinoic Acid in Male Pregnancy of the Seahorse. Chunyan Li, et al. Innovation (Camb). 2020 Nov 25;1(3):100052. PMC8454549, F3

Role of RA in Seahorse Brood Pouch Formation and PregnancyDetailed gene expression data are shown in and .(A) Role of RA synthesis and signaling during pregnancy of two seahorse species, H. erectus and H. abdominalis. RA synthesis and signaling pathway is simplified from Duester. Upward and downward arrows indicate upregulation and downregulation of genes and metabolites during pouch pregnancy, respectively. Each arrow represents one gene.(B) Summarized functions of RA target genes in seahorse brood pouch formation and pregnancy. RA might function upstream of testosterone and progesterone by regulating the expression of fshr and cyp7a1. Oval circles indicate RA target genes that were significantly differentially expressed during pouch formation or pregnancy and three rectangles indicate diverse functions that may be regulated by RA.

Automatic matches of the figure's words to Homo sapiens gene names (unchecked): STRA6, KRT18, COL4A1, COL4A2, CYP7A1, FSHR, TRPM2, CRABP2, PITX2, CYBB, SHH
Automatic matches of the figure's words to Mus musculus gene names (unchecked): Stra6, Krt18, Col4a1, Col4a2, Cyp7a1, Fshr, Trpm2, Crabp2, Pitx2, Cybb, Shh
